Axon guidance
Organism: Homo sapiens
SIGNOR pathway: SIGNOR-AG

Causal relations, from stimulus to outcome:
1. SLIT2 (Slit homolog 2 protein) [extracellular] up-regulates the activity of ROBO2 [receptor] by binding.
  Evidence (PMID 16226035; in vitro): This observation suggests that Slit2 may require the Robo2 and Robo3 receptors in this process . Slit2 causes the miRNA miR-182 to release cofilin1 mRNA, potentiating cofilin1 local translation and resulting in growth cone collapse. The use of morpholinos or RNAi to knockdown robo2 and robo3 in X. laevis RGCs, would be useful to further confirm that Robo2 and Robo3 are the receptors involved in Slit2-dependent cofilin1 translation.
2. SLIT2 [extracellular] up-regulates the activity of ROBO3 [receptor] by binding.
  Evidence (PMID 16226035; in vitro): This observation suggests that Slit2 may require the Robo2 and Robo3 receptors in this process . Slit2 causes the miRNA miR-182 to release cofilin1 mRNA, potentiating cofilin1 local translation and resulting in growth cone collapse. The use of morpholinos or RNAi to knockdown robo2 and robo3 in X. laevis RGCs, would be useful to further confirm that Robo2 and Robo3 are the receptors involved in Slit2-dependent cofilin1 translation.
3. NTN1 (Netrin-1) [extracellular] up-regulates the activity of UNC5 (protein family) by binding.
  Evidence (PMID 25881791; Homo sapiens, nervous system): In the presence of netrin-1, UNC5 co-immuno-precipitates with DCC, suggesting the formation of a ternary complex of netrin-1 with ecto-domains of DCC and UNC5. DCC binding to netrin-1 alone leads to axon attraction. Importantly, DCC has the ability to switch the netrin-1-mediated responses from attraction to repulsion when another receptor UNC5 co-exists. DCC binding to netrin-1 alone leads to axon attraction. Importantly, DCC has the ability to switch the netrin-1-mediated responses from attraction to repulsion when another receptor UNC5 co-exists.
4. NTN1 [extracellular] up-regulates the quantity of ACTB by post transcriptional regulation.
  Evidence (PMID 16980963; Xenopus laevis laevis, retinal cone): Netrin-1 induces β-actin translation driven by its 3'UTR.
5. NTN1 [extracellular] up-regulates the activity of DCC by binding.
  Evidence (PMID 25881791; Homo sapiens, nervous system): DCC (Deleted in Colorectal Cancer) is a single-pass transmembrane protein that belongs to the immunoglobulin superfamily. It was originally identified as a prognostic tumor marker and then subsequently found to be a receptor for netrin-1. DCC plays a key role in axon guidance and also in a number of other important cellular processes.
6. NTN1 [extracellular] up-regulates the activity of NEO1 by binding.
  Evidence (PMID 28245592; Homo sapiens, nervous system): Experiments have demonstrated that Neogenin also mediates Netrin-1 attractive functions. Both DCC and Neogenin are type I transmembrane receptors that belong to the immunoglobulin superfamily proteins.
7. NTN1 [extracellular] up-regulates the activity of DSCAM by binding.
  Evidence (PMID 18585357; Mus musculus, spinal cord): Here, we report that the Down's syndrome Cell Adhesion Molecule (DSCAM), a candidate gene implicated in the mental retardation phenotype of Down's syndrome, is expressed on spinal commissural axons, binds netrin-1, and is necessary for commissural axons to grow toward and across the midline. DSCAM and DCC can each mediate a turning response of these neurons to netrin-1.
8. SEMA5A (Semaphorin-5A) up-regulates the activity of PLXNB3 by binding.
  Evidence (PMID 15218527; Mus musculus, NIH-3T3 cell): Plexin-B3 is a functional receptor for semaphorin 5A. Here we show that plexin-B3 is a high-affinity receptor specific for Sema5A. We further demonstrate that plexin-B3 activation by Sema5A mediates functional responses in plexin-B3-expressing cells (either fibroblasts, epithelial and primary endothelial cells).
9. PRKG1 (cGMP-dependent protein kinase 1) down-regulates the activity of ENAH by phosphorylation.
  Evidence (PMID 15066263; Homo sapiens): Vertebrate Ena/VASP proteins are phosphorylated by PKA, as well as PKG, and the phosphorylation is required for full function in a number of cellular contexts. PKG may preferentially phosphorylate sites of Ena/VASP proteins that reduce or inactivate these proteins. Inactivated Ena/VASP proteins dissociate from actin filaments, allowing capping proteins to bind and block monomer addition to plus ends, resulting in filament retraction.
10. PRKG1 down-regulates the activity of VASP by phosphorylation.
  Evidence (PMID 15066263; Homo sapiens): Vertebrate Ena/VASP proteins are phosphorylated by PKA, as well as PKG, and the phosphorylation is required for full function in a number of cellular contexts
11. PRKG1 down-regulates the activity of EVL by phosphorylation.
  Evidence (PMID 15066263; Homo sapiens): Vertebrate Ena/VASP proteins are phosphorylated by PKA, as well as PKG, and the phosphorylation is required for full function in a number of cellular contexts
12. RAPH1 (Ras-associated and pleckstrin homology domains-containing protein 1) up-regulates the activity of EVL by binding.
  Evidence (PMID 20417104; Homo sapiens): Here we show that Lpd is a substrate of Abl kinases and binds to the Abl SH2 domain. Phosphorylation of Lpd positively regulates the interaction between Lpd and Ena/VASP proteins.
13. RAPH1 up-regulates the activity of ENAH by binding.
  Evidence (PMID 20417104; Homo sapiens): Here we show that Lpd is a substrate of Abl kinases and binds to the Abl SH2 domain. Phosphorylation of Lpd positively regulates the interaction between Lpd and Ena/VASP proteins.
14. RAPH1 up-regulates the activity of VASP by binding.
  Evidence (PMID 20417104; Homo sapiens): Here we show that Lpd is a substrate of Abl kinases and binds to the Abl SH2 domain. Phosphorylation of Lpd positively regulates the interaction between Lpd and Ena/VASP proteins.
15. RGMA (Repulsive guidance molecule A) down-regulates the activity of NEO1 by binding.
  Evidence (PMID 18485097; Mus musculus): Netrin-1-neogenin interactions mediate chemoattractive axon guidance, while RGMa-neogenin interactions repel axons.
16. PKA (protein family: PRKACA, PRKACG, PRKACB) up-regulates the activity of EVL by phosphorylation.
  Evidence (PMID 15066263; Homo sapiens): Vertebrate Ena/VASP proteins are phosphorylated by PKA, as well as PKG, and the phosphorylation is required for full function in a number of cellular contexts
17. PKA (protein family) up-regulates the activity of ENAH by phosphorylation.
  Evidence (PMID 15066263; Homo sapiens): Vertebrate Ena/VASP proteins are phosphorylated by PKA, as well as PKG, and the phosphorylation is required for full function in a number of cellular contexts
18. PKA (protein family) up-regulates the activity of VASP by phosphorylation.
  Evidence (PMID 15066263; Homo sapiens): Vertebrate Ena/VASP proteins are phosphorylated by PKA, as well as PKG, and the phosphorylation is required for full function in a number of cellular contexts
19. Netrin (protein family: NTN3, NTN1, NTN4) up-regulates the activity of UNC5 (protein family) by binding.
  Evidence (PMID 25881791; Homo sapiens): In the presence of netrin-1, UNC5 co-immuno-precipitates with DCC, suggesting the formation of a ternary complex of netrin-1 with ecto-domains of DCC and UNC5. DCC binding to netrin-1 alone leads to axon attraction. Importantly, DCC has the ability to switch the netrin-1-mediated responses from attraction to repulsion when another receptor UNC5 co-exists. DCC binding to netrin-1 alone leads to axon attraction. Importantly, DCC has the ability to switch the netrin-1-mediated responses from attraction to repulsion when another receptor UNC5 co-exists.
20. Netrin (protein family) up-regulates the activity of DSCAM by binding.
  Evidence (PMID 18585357; Mus musculus, spinal cord): Here, we report that the Down's syndrome Cell Adhesion Molecule (DSCAM), a candidate gene implicated in the mental retardation phenotype of Down's syndrome, is expressed on spinal commissural axons, binds netrin-1, and is necessary for commissural axons to grow toward and across the midline. DSCAM and DCC can each mediate a turning response of these neurons to netrin-1.
21. Netrin (protein family) up-regulates the activity of NEO1 by binding.
  Evidence (PMID 21558366; Homo sapiens, nervous system): In mammals, three secreted netrins, netrin 1, 3 and 4, and two membrane-tethered glycophosphatidylinositol (GPI)-linked (see Glossary, Box 1) netrins, netrin G1 and G2, have been identified. In mammals, receptors for the secreted netrins include deleted in colorectal cancer (DCC), the DCC paralogue neogenin, the UNC-5 homologues UNC5A-D, and Down syndrome cell adhesion molecule (DSCAM).
22. ROBO3 (Roundabout homolog 3) [receptor] increases the expression of CFL1 by post transcriptional regulation.
  Evidence (PMID 16226035; in vitro): Slit2 causes the miRNA miR-182 to release cofilin1 mRNA, potentiating cofilin1 local translation and resulting in growth cone collapse. The use of morpholinos or RNAi to knockdown robo2 and robo3 in X. laevis RGCs, would be useful to further confirm that Robo2 and Robo3 are the receptors involved in Slit2-dependent cofilin1 translation.
23. ROBO2 (Roundabout homolog 2) [receptor] increases the expression of CFL1 by post transcriptional regulation.
  Evidence (PMID 16226035; in vitro): Slit2 causes the miRNA miR-182 to release cofilin1 mRNA, potentiating cofilin1 local translation and resulting in growth cone collapse. The use of morpholinos or RNAi to knockdown robo2 and robo3 in X. laevis RGCs, would be useful to further confirm that Robo2 and Robo3 are the receptors involved in Slit2-dependent cofilin1 translation.
24. DSCAM (Cell adhesion molecule DSCAM) up-regulates Axonal_growth_cone_formation (phenotype) (indirect).
  Evidence (PMID 18585357; Rattus norvegicus, neuron): DSCAM is required for commissural axon guidance in vivo. DSCAM promotes axonal growth but is dispensable for cell body migration and for axon turning toward a local source of netrin-1 in whole spinal cord turning assays.
25. DCC (Netrin receptor DCC) up-regulates the activity of PTK2 by binding.
  Evidence (PMID 15494734; Homo sapiens): Here we show that different regions of the intracellular domain of DCC directly interacted with the tyrosine kinases Src and focal adhesion kinase (FAK). Netrin activated both FAK and Src and stimulated tyrosine phosphorylation of DCC. Inhibition of Src family kinases reduced DCC tyrosine phosphorylation and blocked both axon attraction and outgrowth of neurons in response to netrin. Mutation of the tyrosine phosphorylation residue in DCC abolished its function of mediating netrin-induced axon attraction. On the basis of our observations, we suggest a model in which DCC functions as a kinase-coupled receptor, and FAK and Src act immediately downstream of DCC in netrin signaling.
  Evidence (PMID 29479476; Homo sapiens): The initial step of signaling inside the cell after netrin-1/DCC ligation is the binding of DCC cytoplasmic P3 motif to focal adhesion targeting (FAT) domain of focal adhesion kinase (FAK). Here we report the crystal structure of P3/FAT complex. The helical P3 peptide interacts with a helix-swapped FAT dimer in a 2:2 ratio. Dimeric FAT binding is P3-specific and stabilized by a calcium ion. We propose that netrin-1/DCC engagement creates a small cluster of P3/FAT for FAK recruitment close to the cell membrane, which exerts a concerted effect with PIP2 for FAK signaling. Axon guidance assays confirm that this DCC/FAK complex is physiologically essential for netrin-1-induced chemoattraction.
26. DCC up-regulates the activity of SRC by binding.
  Evidence (PMID 15494734; Homo sapiens): Here we show that different regions of the intracellular domain of DCC directly interacted with the tyrosine kinases Src and focal adhesion kinase (FAK). Netrin activated both FAK and Src and stimulated tyrosine phosphorylation of DCC. Inhibition of Src family kinases reduced DCC tyrosine phosphorylation and blocked both axon attraction and outgrowth of neurons in response to netrin. Mutation of the tyrosine phosphorylation residue in DCC abolished its function of mediating netrin-induced axon attraction. On the basis of our observations, we suggest a model in which DCC functions as a kinase-coupled receptor, and FAK and Src act immediately downstream of DCC in netrin signaling.
27. DCC up-regulates the activity of MYO10 by binding.
  Evidence (PMID 17237772; Mus musculus, neuron): Here, we provide evidence for the involvement of the unconventional myosin X (Myo X) in netrin-1 function. We find that Myo X interacts with the netrin receptor deleted in colorectal cancer (DCC) and neogenin, a DCC-related protein. Expression of Myo X redistributes DCC to the cell periphery or to the tips of neurites, whereas its silencing prevents DCC distribution in neurites. Moreover, expression of DCC, but not neogenin, stimulates Myo X-mediated formation and elongation of filopodia, suggesting that Myo X function may be differentially regulated by DCC and neogenin.
28. DCC up-regulates the activity of CACNA1A [receptor].
  Evidence (PMID 12827203; Homo sapiens): DCC activation by a netrin-1 gradient creates a high-level [Ca2+]i gradient by triggering LCC activity and by stimulating the cAMP–PKA pathway, which further activates LCC in the plasma membrane (PM) and Ca2+ channels in the ER.
29. DCC up-regulates Chemoattraction_of_axon (phenotype) (indirect).
  Evidence (PMID 25881791; Homo sapiens, nervous system): DCC constitutively expresses on the axonal surface. Netrin-1-binding to DCC induces chemoattraction
30. VASP (Vasodilator-stimulated phosphoprotein) up-regulates Axonal_growth_cone_formation (phenotype) (indirect).
  Evidence (PMID 18508258; Homo sapiens): Here we review recent findings into Ena/VASP function in neurite initiation, axon outgrowth and guidance.
31. ACTB (Actin, cytoplasmic 1) up-regulates the quantity of F-actin_assembly (phenotype) by binding.
  Evidence (PMID 28233384; Homo sapiens): Here, we report the highest resolution, cryo-EM structures of actin filaments with bound ATP analog β,γ-imidoadenosine 5′-triphosphate (AMPPNP) (3.1 Å) and ADP with inorganic phosphate (ADP-Pi) (3.1 Å) as well as a 3.6-Å resolution structure of the ADP filament. These structures of the three well-characterized nucleotide states of actin monomers and filaments
32. ENAH (Protein enabled homolog) up-regulates Axonal_growth_cone_formation (phenotype) (indirect).
  Evidence (PMID 18508258; Homo sapiens): Here we review recent findings into Ena/VASP function in neurite initiation, axon outgrowth and guidance.
33. NEO1 (Neogenin) up-regulates Chemoattraction_of_axon (phenotype) (indirect).
  Evidence (PMID 17204444): Neogenin, a close relative of the axon guidance receptor Deleted in Colorectal Cancer (DCC), has been shown to be a receptor for members of the Netrin and Repulsive Guidance Molecule (RGM) families. While Netrin-1-Neogenin interactions result in a chemoattractive axon guidance response, the interaction between Neogenin and RGMa induces a chemorepulsive response.
34. EVL (Ena/VASP-like protein) up-regulates Axonal_growth_cone_formation (phenotype) (indirect).
  Evidence (PMID 18508258; Homo sapiens): Here we review recent findings into Ena/VASP function in neurite initiation, axon outgrowth and guidance.
35. PLXNB3 (Plexin-B3) up-regulates the activity of ARHGDIA by binding.
  Evidence (PMID 20696765; Rattus norvegicus, glioma cell): Here, we report the expression of plexin-B3 in glioma cells, which upon stimulation by its ligand Sema5A results in significant inhibition of cell migration and invasion. A search for the underlying mechanism revealed direct interaction of plexin-B3 with RhoGDP dissociation inhibitor α (RhoGDIα), a negative regulator of RhoGTPases that blocks guanine nucleotide exchange and sequesters them away from the plasma membrane. direct interaction of RhoGDIα and the cytoplasmic domain of plexin-B3 (plexin-B3CD) was confirmed by GST pulldown assays.
36. PLXNB3 up-regulates the activity of FSCN1 (indirect).
  Evidence (PMID 21706053; Mus musculus, glioma cell): Sema5A regulates the phosphorylation states of fascin-1 through plexin-B3.
37. UNC5 (protein family: UNC5C, UNC5D, UNC5A, UNC5B) down-regulates the activity of DCC by binding.
  Evidence (PMID 25881791; Homo sapiens, nervous system): In the presence of netrin-1, UNC5 co-immuno-precipitates with DCC, suggesting the formation of a ternary complex of netrin-1 with ecto-domains of DCC and UNC5. DCC binding to netrin-1 alone leads to axon attraction. Importantly, DCC has the ability to switch the netrin-1-mediated responses from attraction to repulsion when another receptor UNC5 co-exists. DCC binding to netrin-1 alone leads to axon attraction. Importantly, DCC has the ability to switch the netrin-1-mediated responses from attraction to repulsion when another receptor UNC5 co-exists.
38. UNC5 (protein family) up-regulates Chemorepulsion_of_axon (phenotype) (indirect).
  Evidence (PMID 30108487; Homo sapiens): Netrin binding to the receptor deleted in colorectal cancer (DCC) results in attractive responses, viahomodimerization of DCC (covered in detail in later sections), whereas heterodimerization between DCC and receptor uncoordinated locomotion 5 (UNC5) converts this attractive response into repulsion
39. CACNA1A (Voltage-dependent P/Q-type calcium channel subunit alpha-1A) [receptor] up-regulates the quantity of calcium(2+) (small molecule) by relocalization.
  Evidence (PMID 30849329; Homo sapiens): Voltage-gated calcium channels mediate the influx of calcium in response to membrane depolarization in excitable cells. In presynaptic nerve terminals, this calcium influx triggers transmitter release for synaptic transmission. Several neurological and cardiac disorders are caused by pathogenic variants in genes encoding α1-subunits of voltage-gated calcium channels, including CACNA1A (MIM: 601011) (familial hemiplegic migraine [MIM: 141500], episodic ataxia [MIM: 108500], and epilepsy [MIM: 617106]),3, 4, 5 CACNA1C (MIM: 114205) (Timothy syndrome [MIM: 601005]),6, 7 CACNA1D (MIM: 114206) (primary aldosteronism, neurodevelopmental disorders [MIM: 615474]),8, 9 and CACNA1G (MIM: 604065) (spinocerebellar ataxia [MIM: 616795]).
40. SRC (Proto-oncogene tyrosine-protein kinase Src) down-regulates CFL1 by phosphorylation at Tyr68 (GQTVDDPyATFVKML).
  Evidence (PMID 19802004; Homo sapiens): Tyrosine phosphorylation of cofilin at y68 by v-src leads to its degradation through ubiquitin-proteasome pathway
41. SRC up-regulates CDC42 by phosphorylation at Tyr64 (DTAGQEDyDRLRPLS).
  Evidence (PMID 14506284; Homo sapiens): Epidermal growth factor-dependent regulation of cdc42 is mediated by the src tyrosine kinaseegf signaling through src appears to have dual regulatory effects on cdc42: 1). it leads to the activation of cdc42 as mediated by the vav2 guanine nucleotide exchange factor, and 2). it results in the phosphorylation of cdc42, which stimulates the binding of rhogdi, perhaps to direct the movement of cdc42 to a specific cellular site to trigger a signaling response, because cdc42-rhogdi interactions are essential for cdc42-induced cellular transformation.
42. CFL1 (Cofilin-1) down-regulates Axonal_growth_cone_formation (phenotype) (indirect).
  Evidence (PMID 16226035; Homo sapiens): This observation suggests that Slit2 may require the Robo2 and Robo3 receptors in this process . Slit2 causes the miRNA miR-182 to release cofilin1 mRNA, potentiating cofilin1 local translation and resulting in growth cone collapse. The use of morpholinos or RNAi to knockdown robo2 and robo3 in X. laevis RGCs, would be useful to further confirm that Robo2 and Robo3 are the receptors involved in Slit2-dependent cofilin1 translation.
43. ARHGDIA (Rho GDP-dissociation inhibitor 1) down-regulates the activity of RAC1 as a guanine nucleotide exchange factor.
  Evidence (PMID 20696765; Rattus norvegicus, glioma cell): Here, we report the expression of plexin-B3 in glioma cells, which upon stimulation by its ligand Sema5A results in significant inhibition of cell migration and invasion. A search for the underlying mechanism revealed direct interaction of plexin-B3 with RhoGDP dissociation inhibitor α (RhoGDIα), a negative regulator of RhoGTPases that blocks guanine nucleotide exchange and sequesters them away from the plasma membrane. direct interaction of RhoGDIα and the cytoplasmic domain of plexin-B3 (plexin-B3CD) was confirmed by GST pulldown assays.RhoGDIα is required for Sema5A-induced Rac1 inactivation and inhibition of cell invasion in C6 glioma.
44. PTK2 (Focal adhesion kinase 1) down-regulates the activity of ACTN1 by phosphorylation at Tyr12 (DSQQTNDyMQPEEDW).
  Evidence (PMID 11369769; Chlorocebus aethiops, COS cell): The cytoskeletal/non-muscle isoform of alpha-actinin is phosphorylated on its actin-binding domain by the focal adhesion kinase tyrosine 12 is the site of phosphorylation. The wild type recombinant protein was not phosphorylated in cells lacking the focal adhesion kinase (fak).Tyrosine phosphorylation reduced the amount of alpha-actinin that cosedimented with actin filaments.
45. FSCN1 (Fascin) up-regulates Actin_cytoskeleton_reorganization (phenotype) (indirect).
  Evidence (PMID 21706053; Mus musculus, glioma cell): Plexin-B3 interacts with the actin-binding protein fascin-1. The present finding suggests fascin-1 as a potential effector of plexin-B3 to mediate the signal of Sema5A in glioma cells.Sema5A and plexin-B3 remodel F-actin cytoskeleton and induce fascin-1 translocation in glioma cells.
46. MYO10 (Unconventional myosin-X) up-regulates the quantity of DCC by relocalization.
  Evidence (PMID 17237772; Mus musculus, neuron): Here, we provide evidence for the involvement of the unconventional myosin X (Myo X) in netrin-1 function. We find that Myo X interacts with the netrin receptor deleted in colorectal cancer (DCC) and neogenin, a DCC-related protein. Expression of Myo X redistributes DCC to the cell periphery or to the tips of neurites, whereas its silencing prevents DCC distribution in neurites. Moreover, expression of DCC, but not neogenin, stimulates Myo X-mediated formation and elongation of filopodia, suggesting that Myo X function may be differentially regulated by DCC and neogenin.
47. MYO10 up-regulates Actin_cytoskeleton_reorganization (phenotype) (indirect).
  Evidence (PMID 27580874; Homo sapiens): Myosin X is required for filopodia formation and extension. myosin X functions as an antiparallel dimer in cells with a unique geometry optimized for movement on actin bundles. Myosin X facilitates initiation and elongation of filopodia, which implies favouring formation of parallel bundled F-actin filaments.
48. F-actin_assembly (phenotype) up-regulates Axonal_growth_cone_formation (phenotype) (indirect).
  Evidence (PMID 21106647; Homo sapiens, neuron): Axon outgrowth and guidance to the proper target requires the coordination of filamentous (F)-actin and microtubules (MTs), the dynamic cytoskeletal polymers that promote shape change and locomotion.
49. calcium(2+) (small molecule) up-regulates PRKCA by chemical activation.
  Evidence (PMID 9651347; Homo sapiens): Our results indicate that ca2+ ions not only anchor the protein to membrane surfaces but also induce conformational changes resulting in pkc activation.
50. calcium(2+) (small molecule) up-regulates the activity of Calcineurin (complex) by chemical activation.
  Evidence (PMID 21880741; Homo sapiens): Except for nfat5, nfatc1c4 are activated upon a rise in intracellular ca2+, which stimulates the serine/threonine phosphatase activity of calcineurin the ca2+-calcineurin signal is the most important signal for regulating nfat activation, but the signal that leads to ca2+ influx during neural tube differentiation is still unclear.
51. calcium(2+) (small molecule) up-regulates the activity of CAMK2A by chemical activation.
  Evidence (PMID 15621017): It has been reported that Aβ can result in an increase in intracellular Ca2+, which in turn can activates CaMK.
52. ACTN1 (Alpha-actinin-1) stabilizes F-actin_assembly (phenotype) by binding.
  Evidence (PMID 27871158; Homo sapiens): Actin exists in polymer where filamin and α-actinin act as cross-linkers with approximately 1:10 ratios
53. CDC42 (Cell division control protein 42 homolog) up-regulates the activity of BAIAP2 by binding.
  Evidence (PMID 11696321; Homo sapiens, fibroblast): We conclude that the interaction of Cdc42 with the partial CRIB motif of IRSp53 relieves an intramolecular, autoinhibitory interaction with the N terminus, allowing the recruitment of Mena to the IRSp53 SH3 domain. This IRSp53:Mena complex initiates actin filament assembly into filopodia.
54. RAC1 (Ras-related C3 botulinum toxin substrate 1) up-regulates the activity of BAIAP2 by binding.
  Evidence (PMID 19171758; Mus musculus, NIH-3T3 cell): In this study, we report that Kank disrupts the function of active Rac1 through IRSp53. The binding between IRSp53 and Kank inhibits the association of active Rac1 with IRSp53 rather than the association of active cdc42 with IRSp53. Kank inhibits the formation of lamellipodia and membrane ruffles induced by active Rac1 in NIH3T3 cells.
55. Actin_cytoskeleton_reorganization (phenotype) up-regulates Axonal_growth_cone_formation (phenotype) (indirect).
  Evidence (PMID 21106647; Homo sapiens, neuron): Axon outgrowth and guidance to the proper target requires the coordination of filamentous (F)-actin and microtubules (MTs), the dynamic cytoskeletal polymers that promote shape change and locomotion.
56. PRKCA (Protein kinase C alpha type) down-regulates the quantity of UNC5A by phosphorylation at Ser532 (EPSPDSWsLRLKKQS), Ser352 (TSGFQPVsIKPSKAD).
  Evidence (PMID 16554470; Rattus norvegicus, hippocampal cell line): We show that protein interacting with C-kinase 1 (PICK1) recruits activated protein kinase Cα (PKCα) to MycUNC5A at the plasma membrane, stimulating its endocytosis. We identify two PKCα phosphorylation sites at serines 408 and 587, as well as dileucine internalization motifs, which are required for this endocytosis.
57. BAIAP2 (BAR/IMD domain-containing adapter protein 2) up-regulates the activity of ENAH by binding.
  Evidence (PMID 11696321; Homo sapiens, fibroblast): We conclude that the interaction of Cdc42 with the partial CRIB motif of IRSp53 relieves an intramolecular, autoinhibitory interaction with the N terminus, allowing the recruitment of Mena to the IRSp53 SH3 domain. This IRSp53:Mena complex initiates actin filament assembly into filopodia.
58. CAMK2A (Calcium/calmodulin-dependent protein kinase type II subunit alpha) up-regulates Chemoattraction_of_axon (phenotype) (indirect).
  Evidence (PMID 15363394; Homo sapiens): In this study, we have identified CaMKII and CaN-PP1 as the downstream effectors of localized Ca2+ signals in mediating attractive and repulsive turning responses of growth cones, respectively. Local Ca2+ elevation activates CaMKII and CaN-PP1 for attraction and repulsion, respectively.
59. Calcineurin (complex: PPP3R1, PPP3CA) up-regulates Chemorepulsion_of_axon (phenotype) (indirect).
  Evidence (PMID 15363394; Homo sapiens): In this study, we have identified CaMKII and CaN-PP1 as the downstream effectors of localized Ca2+ signals in mediating attractive and repulsive turning responses of growth cones, respectively. Local Ca2+ elevation activates CaMKII and CaN-PP1 for attraction and repulsion, respectively.
60. UNC5A (Netrin receptor UNC5A) down-regulates the activity of DCC by binding.
  Evidence (PMID 25881791; Homo sapiens, nervous system): In the presence of netrin-1, UNC5 co-immuno-precipitates with DCC, suggesting the formation of a ternary complex of netrin-1 with ecto-domains of DCC and UNC5. DCC binding to netrin-1 alone leads to axon attraction. Importantly, DCC has the ability to switch the netrin-1-mediated responses from attraction to repulsion when another receptor UNC5 co-exists. DCC binding to netrin-1 alone leads to axon attraction. Importantly, DCC has the ability to switch the netrin-1-mediated responses from attraction to repulsion when another receptor UNC5 co-exists.
61. UNC5A up-regulates Chemorepulsion_of_axon (phenotype) (indirect).
  Evidence (PMID 30108487; Homo sapiens): Netrin binding to the receptor deleted in colorectal cancer (DCC) results in attractive responses, viahomodimerization of DCC (covered in detail in later sections), whereas heterodimerization between DCC and receptor uncoordinated locomotion 5 (UNC5) converts this attractive response into repulsion
62. UNC5A up-regulates the activity of PICK1 by binding.
  Evidence (PMID 16554470; Rattus norvegicus, hippocampal cell line): Recently, our laboratory showed that UNC5A is coimmunoprecipitated with PICK1 and PKCα. Moreover, we demonstrated that the association of PKCα with UNC5A depends on the activation of PKCα and the ability of UNC5A to bind PICK1
63. PICK1 (PRKCA-binding protein) up-regulates the activity of PRKCA by binding.
  Evidence (PMID 16554470; Rattus norvegicus, hippocampal cell line): We show that protein interacting with C-kinase 1 (PICK1) recruits activated protein kinase Cα (PKCα) to MycUNC5A at the plasma membrane, stimulating its endocytosis. We identify two PKCα phosphorylation sites at serines 408 and 587, as well as dileucine internalization motifs, which are required for this endocytosis.

Genes: ACTB, ACTN1, ARHGDIA, BAIAP2, CACNA1A, CAMK2A, CDC42, CFL1, DCC, DSCAM, ENAH, EVL, FSCN1, MYO10, NEO1, NTN1, NTN3, NTN4, PICK1, PLXNB3, PPP3CA, PPP3R1, PRKACA, PRKACB, PRKACG, PRKCA, PRKG1, PTK2, RAC1, RAPH1, RGMA, ROBO2, ROBO3, SEMA5A, SLIT2, SRC, UNC5A, UNC5B, UNC5C, UNC5D, VASP